Reaction: 2,4-Dichloro-cis,cis-muconate <-> HCl + trans-2-Chloro-4-carboxymethylenebut-2-en-1,4-olide (SABIO-RK)